L-threonine degradation via oxydo-reductase pathway in Francisella tularensis subsp. tularensis (strain SCHU S4 / Schu 4)

Class: Amino-acid degradation

Sub-pathway: glycine from L-threonine
Step 1 of 2: L-threonine 3-dehydrogenase, gene tdh (FTT_0713c), UniProt Q5NGW4, EC 1.1.1.103
  L-threonine + NAD(+) = (2S)-2-amino-3-oxobutanoate + NADH + H(+) [RHEA:13161]
  Cofactors: Zn(2+)
  Location: Cytoplasm
  Evidence for the pathway: by sequence model
